Participants:
- 3-methylbutanoyl-CoA [isovaleryl-CoA(4−)]: CHEBI:57345; formula C26H40N7O17P3S, charge -4; SMILES CC(C)CC(=O)SCCNC(=O)CCNC(=O)[C@H](O)C(C)(C)COP(=O)([O-])OP(=O)([O-])OC[C@H]1O[C@@H](n2cnc3c(N)ncnc32)[C@H](O)[C@@H]1OP(=O)([O-])[O-]
- 2,2-dimethylpropanoyl-CoA [pivaloyl-CoA(4−)]: CHEBI:136712; formula C26H40N7O17P3S, charge -4; SMILES CC(C)(C)C(=O)SCCNC(=O)CCNC(=O)[C@H](O)C(C)(C)COP(=O)([O-])OP(=O)([O-])OC[C@H]1O[C@@H](n2cnc3c(N)ncnc32)[C@H](O)[C@@H]1OP(=O)([O-])[O-]
Reaction SMILES (left to right): CC(C)CC(=O)SCCNC(=O)CCNC(=O)[C@H](O)C(C)(C)COP(=O)([O-])OP(=O)([O-])OC[C@H]1O[C@@H](N2C=NC3=C2N=CN=C3N)[C@H](O)[C@@H]1OP(=O)([O-])[O-]>>CC(C)(C)C(=O)SCCNC(=O)CCNC(=O)[C@H](O)C(C)(C)COP(=O)([O-])OP(=O)([O-])OC[C@H]1O[C@@H](N2C=NC3=C2N=CN=C3N)[C@H](O)[C@@H]1OP(=O)([O-])[O-]
Status: approved, chemically balanced.

Enzymes curated in Swiss-Prot (4 proteins, 3 organisms):
- Cupriavidus metallidurans (strain ATCC 43123 / DSM 2839 / NBRC 102507 / CH34) (Ralstonia metallidurans): icmF, Fused isobutyryl-CoA mutase (Q1LRY0; experimental; PMID:22167181)
- Geobacillus kaustophilus (strain HTA426): icmF, Fused isobutyryl-CoA mutase (Q5KUG0; experimental; PMID:22167181)
- Xanthobacter versatilis: Xaut_5043, Pivalyl-CoA mutase large subunit (A7IQE5; experimental; PMID:26134562); Xaut_5044, Pivalyl-CoA mutase small subunit (A7IQE6; experimental; PMID:26134562)

Literature: PMID:22167181

These participants make up RHEA:52620: 3-methylbutanoyl-CoA = 2,2-dimethylpropanoyl-CoA
Gene Ontology function: GO:0034784 pivalyl-CoA mutase activity
Cross-references: MetaCyc RXN-18585
